MNXR205808: reaction in the MetaNetX namespace

Reaction: Hyocholic acid; gamma-Muricholate (MNXM1560626) [side 1] = Hyocholic acid; gamma-Muricholate (MNXM1560626) [side 2]
Mass and charge balanced. Transport between compartments.
Compounds:
- Hyocholic acid; gamma-Muricholate (MNXM1560626; vmhM:hyochol), C24H39O5, charge -1, SMILES C[C@H](CCC(=O)[O-])[C@H]1CC[C@H]2C3C(O)C(O)[C@@H]4C[C@H](O)CCC4(C)[C@H]3CCC12C

The same reaction in each source database:
- VMH HYOCHOLtr: Hyocholic acid; gamma-Muricholate [cytosol] => Hyocholic acid; gamma-Muricholate [endoplasmic reticulum]
